A checkpoint mediated by ATR that restricts activation of CDK1 during S-phase (Human).
GO-CAM causal activity model. Organism: Homo sapiens.
Gene products: ATR, CDK1, ETAA1, FOXM1

Steps, upstream to downstream:
1. protein serine/threonine kinase activator activity, enabled by ETAA1 [direct assay: PMID 27723717, PMID 27723720]
   happens during: mitotic S phase [PMID 30139873]
   input: ATR [PMID 27723717, PMID 27723720]
   part of: mitotic G2/M transition checkpoint [PMID 30139873]
   directly positively regulates (+) step 2 (ATR protein serine/threonine kinase activity) [direct assay: PMID 21777809]

2. protein serine/threonine kinase activity, enabled by ATR [direct assay: PMID 30139873]
   happens during: mitotic S phase [PMID 30139873]
   part of: mitotic G2/M transition checkpoint [PMID 30139873]
   is causally upstream of, negative effect (-) step 3 (CDK1 cyclin-dependent protein serine/threonine kinase activity) [direct assay: PMID 30139873]

3. cyclin-dependent protein serine/threonine kinase activity, enabled by CDK1 [direct assay: PMID 30139873]
   input: FOXM1 [PMID 30139873]
   part of: G2/M transition of mitotic cell cycle [PMID 30139873]
   directly positively regulates (+) step 4 (FOXM1 DNA-binding transcription factor activity) [direct assay: PMID 30139873]

4. DNA-binding transcription factor activity, enabled by FOXM1 [biological aspect of ancestor: GO_REF:0000033]
   part of: G2/M transition of mitotic cell cycle [PMID 19160488]